# γ-aminobutyraldehyde dehydrogenase (NAD/NADP-dependent betaine aldehyde dehydrogenase, betB, UniProt B7V5R4)

Organism: Pseudomonas aeruginosa LESB58
EC: 1.2.1.8
Copies in the complex: 4

## Function
Involved in the biosynthesis of the osmoprotectant glycine betaine. Catalyzes the reversible oxidation of betaine aldehyde to the corresponding acid.

## Reactions catalysed
4-Aminobutyraldehyde + Water + NAD => Hydrogen Ion + NADH + γ-Aminobutyric acid